SUMO3: pathway-derived functional interactions
Reactome functional interaction network. Organism: Homo sapiens.

SUMO3 acts on [catalysis, shared input] BLM, H4C1, MDC1, NPM1, PML, RPA1, TDG.
SUMO3 is acted on by [catalysis, same complex, shared input] SAE1, UBA2, UBE2I.
SUMO3 is acted on by [catalysis, shared input] HDAC4.
SUMO3 is acted on by [catalysis] AAAS, BMI1, CBX2, CBX4, CBX8, CDKN2A, MDM2, NDC1, NUP107, NUP133, NUP153, NUP155, NUP160, NUP188, NUP205, NUP210, NUP214, NUP35, NUP37, NUP42, NUP43, NUP50, NUP54, NUP58, NUP62, NUP85, NUP88, NUP93, NUP98, PCGF2, PHC1, PHC2, PHC3, PIAS1, PIAS2, PIAS3, PIAS4, POM121, POM121C, RAE1, RANBP2, RANGAP1, RING1, RNF111, RNF2, SCMH1, SEC13, SEH1L, SENP1, SENP2, SENP5, TPR.
SUMO3 is functionally linked, without direction, to [predicted, same complex, shared input] SUMO2.
SUMO3 is functionally linked, without direction, to [same complex, shared input] CETN2, PARP1, RPS27A, SUMO1, UBA52, UBB, UBC, UBE2D1.
SUMO3 is functionally linked, without direction, to [same complex] CHD1L, CUL4A, CUL4B, DDB1, DDB2, ERCC2, ERCC3, GTF2H1, GTF2H2, GTF2H3, GTF2H4, GTF2H5, RAD23B, RBX1, XPA, XPC.
SUMO3 is functionally linked, without direction, to [shared input] AURKB, BIRC5, BRCA1, CDCA8, CTBP1, INCENP, MTA1, NR1H2, NR1H3, NR1I2, NR4A2, RELA, SAFB, SATB1, SATB2, THRA, THRB, TOP2A, TP53, UBE2N, UBE2V2.